Pathway figure: Complement amplification loop
Paper: Expanding horizons in complement drug discovery: challenges and emerging strategies. Claire L. Harris. Semin Immunopathol. 2018;40(1):125-140. PMC5794834, F1
Possible Homo sapiens genes, matched automatically to the figure's text: CFB, CFD, C7, C6, C9
Possible Mus musculus genes, matched automatically to the figure's text: Cfb, C3, ba, Cfd, C7, C6, C9, ac

Caption: The complement amplification loop. Complement is activated by various triggers including binding of lectins or antibody to a target surface or by background ‘tickover’ of the alternative pathway. The pathways converge at the point of C3 cleavage to C3b and C3a by the C3 convertase (either C3bBb or C4b2a). The larger cleavage fragment, C3b, binds CFB to form a proenzyme which is activated by CFD to form further convertase, C3bBb. This enzyme cleaves many molecules of C3 to C3b each of which is capable of amplifying the pathway as illustrated in the cycle (in bold), or forming the C5 convertase, C3bBbC3b (grey), which cleaves C5 to C5b and C5a and triggers the terminal pathway. This feedback cycle amplifies the signal from any small trigger to a large downstream effect. The proinflammatory by-products of complement activation are the anaphlylactic and chemotactic peptides, C3a and C5a and the membrane-associated macromolecular complex, MAC
